Thiamine diphosphate biosynthesis in Halobacterium salinarum (strain ATCC 29341 / DSM 671 / R1)

Class: Cofactor biosynthesis

Member: Thiamine thiazole synthase, gene thi4 (OE_4651F), UniProt B0R884, EC 2.4.2.60
  [ADP-thiazole synthase]-L-cysteine + glycine + NAD(+) = [ADP-thiazole synthase]-dehydroalanine + ADP-5-ethyl-4-methylthiazole-2-carboxylate + nicotinamide + 3 H2O + 2 H(+) [RHEA:55708]
  Cofactors: Fe(2+)
  Function: Involved in biosynthesis of the thiamine precursor thiazole. Catalyzes the conversion of NAD and glycine to adenosine diphosphate 5-(2-hydroxyethyl)-4-methylthiazole-2-carboxylic acid (ADT), an adenylated thiazole intermediate. The reaction includes an iron-dependent sulfide transfer from a conserved cysteine residue of the protein to a thiazole intermediate. The enzyme can only undergo a single turnover, which suggests it is a suicide enzyme.
  Evidence for the pathway: by sequence model
Member: Phosphomethylpyrimidine synthase, gene thiC (OE_2057F), UniProt B0R400, EC 4.1.99.17
  5-amino-1-(5-phospho-beta-D-ribosyl)imidazole + S-adenosyl-L-methionine = 4-amino-2-methyl-5-(phosphooxymethyl)pyrimidine + CO + 5'-deoxyadenosine + formate + L-methionine + 3 H(+) [RHEA:24840]
  Cofactors: [4Fe-4S] cluster
  Evidence for the pathway: by sequence model
Member: Probable tRNA sulfurtransferase, gene thiI (OE_2858F), UniProt B0R5A9, EC 2.8.1.4
  [ThiI sulfur-carrier protein]-S-sulfanyl-L-cysteine + a uridine in tRNA + 2 reduced [2Fe-2S]-[ferredoxin] + ATP + H(+) = [ThiI sulfur-carrier protein]-L-cysteine + a 4-thiouridine in tRNA + 2 oxidized [2Fe-2S]-[ferredoxin] + AMP + diphosphate [RHEA:24176]
  [ThiS sulfur-carrier protein]-C-terminal Gly-Gly-AMP + S-sulfanyl-L-cysteinyl-[cysteine desulfurase] + AH2 = [ThiS sulfur-carrier protein]-C-terminal-Gly-aminoethanethioate + L-cysteinyl-[cysteine desulfurase] + A + AMP + 2 H(+) [RHEA:43340]
  Location: Cytoplasm
  Function: Catalyzes the ATP-dependent transfer of a sulfur to tRNA to produce 4-thiouridine in position 8 of tRNAs, which functions as a near-UV photosensor. Also catalyzes the transfer of sulfur to the sulfur carrier protein ThiS, forming ThiS-thiocarboxylate. This is a step in the synthesis of thiazole, in the thiamine biosynthesis pathway. The sulfur is donated as persulfide by IscS.
  Evidence for the pathway: by sequence model
